A biochemical reaction

Equation
dCTP + DNA <=> Diphosphate + DNA

Compounds
Diphosphate (C00013, H4P2O7)
DNA (C00039, C10H17O8PR2(C5H8O5PR)n)
dCTP (C00458, C9H16N3O13P3)

Substrate-product pairs
DNA / dCTP (RC02795)

This reaction is deoxycytidine triphosphate:DNA deoxynucleotidyltransferase (DNA-directed).
KEGG reaction R00377

Enzymes
DNA-directed DNA polymerase (EC 2.7.7.7)
